CPLX1 (Homo sapiens): relations recorded in Comparative Toxicogenomics Database

CPLX1 is affected by 17beta-estradiol [PMID 20823114]; 5-azacytidine [PMID 20823114]; O-methyleugenol [PMID 32234424]; Resveratrol [PMID 23557933]; atrazine [PMID 22378314]; benzo[a]pyrene [PMID 27901495, 30157460, 32234424]; bisphenol A [PMID 31601247]; bucladesine [PMID 20823114]; cadmium atom [PMID 35301059]; cyclosporin A [PMID 21632981, 25562108]; cylindrospermopsin [PMID 24921660]; fulvestrant [PMID 31601247]; medroxyprogesterone acetate [PMID 20823114]; paracetamol [PMID 22230336]; sunitinib [PMID 31533062]; valproic acid [PMID 23179753, 25979313, 28001369, 29154799].